PSMD14 (proteasome (prosome, macropain) 26S subunit, non-ATPase, 14)
Signalling relations curated in SPIKE. Organism: Homo sapiens.

Member of: 26S proteosome (complex)
Interacts with: ACTN2 (IP) [PMID 16713569]; PAAF1 (Y2H) [PMID 17145710, 17353931]; PRKAB1 (Y2H) [PMID 17145710, 17353931]; PSMD6 (Y2H) [PMID 17145710, 17353931]; RAD23B (IP) [PMID 16713569]; MCC (Y2H) [PMID 17145710]; RBM15B (Y2H) [PMID 16169070, 17145710]; SYVN1 (IP) [PMID 16713569]; PLEKHB2 (Y2H) [PMID 16169070, 17145710]; IKBKE (Y2H) [PMID 17145710, 17353931]; PSMD13 (IP) [PMID 17353931]; TRAF6 (Y2H) [PMID 17145710, 17353931]